# mmu-miR-5100

Organism: Mus musculus
Source: miRTarBase
Content: experimentally tested microRNA to target interactions; genes are those of the organism named

Weak evidence from HITS-CLIP, PMID 21258322 (1):
Vav1
